Organism: Brucella anthropi (strain ATCC 49188 / DSM 6882 / CCUG 24695 / JCM 21032 / LMG 3331 / NBRC 15819 / NCTC 12168 / Alc 37) (Ochrobactrum anthropi)

Sub-pathway: menaquinol from 1,4-dihydroxy-2-naphthoate
Step 2 of 2: Ubiquinone/menaquinone biosynthesis C-methyltransferase UbiE, gene ubiE (Oant_1317), UniProt A6WYI0, EC 2.1.1.163, 2.1.1.201
  a 2-demethylmenaquinol + S-adenosyl-L-methionine = a menaquinol + S-adenosyl-L-homocysteine + H(+) [RHEA:42640]
  a 2-methoxy-6-(all-trans-polyprenyl)benzene-1,4-diol + S-adenosyl-L-methionine = a 5-methoxy-2-methyl-3-(all-trans-polyprenyl)benzene-1,4-diol + S-adenosyl-L-homocysteine + H(+) [RHEA:28286]
  Evidence for the pathway: by sequence model

Pathway: menaquinone biosynthesis (quinol/quinone metabolism) in Brucella anthropi (strain ATCC 49188 / DSM 6882 / CCUG 24695 / JCM 21032 / LMG 3331 / NBRC 15819 / NCTC 12168 / Alc 37) (Ochrobactrum anthropi).
